# Carindacillin
KEGG drug group DG00521

Class:
  Antibacterial
  DG01710  beta-Lactam antibiotic
  DG01713  Penicillin skeleton group
  DG01480  Penicillin
  DG01780  Extended spectrum penicillin

Members:
  D07621  Carindacillin (INN)
  D01283  Carbenicillin indanyl sodium (USP); Carindacillin sodium (JAN)

Comment:
  ATC code: J01CA05
